Pathway: peptidoglycan biosynthesis
Organism: Blochmanniella pennsylvanica (strain BPEN)

Class: Cell wall biogenesis

Member: D-alanine--D-alanine ligase, gene ddl (BPEN_490), UniProt Q492J5, EC 6.3.2.4
  2 D-alanine + ATP = D-alanyl-D-alanine + ADP + phosphate + H(+) [RHEA:11224]
  Cofactors: Mg(2+), Mn(2+)
  Location: Cytoplasm
  Evidence for the pathway: by sequence model
Member: Probable peptidoglycan glycosyltransferase FtsW, gene ftsW (BPEN_145), UniProt Q493Q2, EC 2.4.99.28
  [GlcNAc-(1->4)-Mur2Ac(oyl-L-Ala-gamma-D-Glu-L-Lys-D-Ala-D-Ala)](n)-di-trans,octa-cis-undecaprenyl diphosphate + beta-D-GlcNAc-(1->4)-Mur2Ac(oyl-L-Ala-gamma-D-Glu-L-Lys-D-Ala-D-Ala)-di-trans,octa-cis-undecaprenyl diphosphate = [GlcNAc-(1->4)-Mur2Ac(oyl-L-Ala-gamma-D-Glu-L-Lys-D-Ala-D-Ala)](n+1)-di-trans,octa-cis-undecaprenyl diphosphate + di-trans,octa-cis-undecaprenyl diphosphate + H(+) [RHEA:23708]
  Location: Cell inner membrane; Multi-pass membrane protein
  Evidence for the pathway: by sequence model
Member: Phospho-N-acetylmuramoyl-pentapeptide-transferase, gene mraY (BPEN_143), UniProt Q493Q4, EC 2.7.8.13
  UDP-N-acetyl-alpha-D-muramoyl-L-alanyl-gamma-D-glutamyl-meso-2,6-diaminopimeloyl-D-alanyl-D-alanine + di-trans,octa-cis-undecaprenyl phosphate = di-trans,octa-cis-undecaprenyl diphospho-N-acetyl-alpha-D-muramoyl-L-alanyl-D-glutamyl-meso-2,6-diaminopimeloyl-D-alanyl-D-alanine + UMP [RHEA:28386]
  Cofactors: Mg(2+)
  Location: Cell inner membrane; Multi-pass membrane protein
  Function: Catalyzes the initial step of the lipid cycle reactions in the biosynthesis of the cell wall peptidoglycan: transfers peptidoglycan precursor phospho-MurNAc-pentapeptide from UDP-MurNAc-pentapeptide onto the lipid carrier undecaprenyl phosphate, yielding undecaprenyl-pyrophosphoryl-MurNAc-pentapeptide, known as lipid I.
  Evidence for the pathway: by sequence model
Member: UDP-N-acetylglucosamine 1-carboxyvinyltransferase, gene murA (BPEN_047), UniProt Q493Y9, EC 2.5.1.7
  phosphoenolpyruvate + UDP-N-acetyl-alpha-D-glucosamine = UDP-N-acetyl-3-O-(1-carboxyvinyl)-alpha-D-glucosamine + phosphate [RHEA:18681]
  Location: Cytoplasm
  Evidence for the pathway: by sequence model
Member: UDP-N-acetylenolpyruvoylglucosamine reductase, gene murB (BPEN_189), UniProt Q493L3, EC 1.3.1.98
  UDP-N-acetyl-alpha-D-muramate + NADP(+) = UDP-N-acetyl-3-O-(1-carboxyvinyl)-alpha-D-glucosamine + NADPH + H(+) [RHEA:12248]
  Cofactors: FAD
  Location: Cytoplasm
  Evidence for the pathway: by sequence model
Member: UDP-N-acetylmuramate--L-alanine ligase, gene murC (BPEN_147), UniProt Q493Q0, EC 6.3.2.8
  UDP-N-acetyl-alpha-D-muramate + L-alanine + ATP = UDP-N-acetyl-alpha-D-muramoyl-L-alanine + ADP + phosphate + H(+) [RHEA:23372]
  Location: Cytoplasm
  Evidence for the pathway: by sequence model
Member: UDP-N-acetylmuramoylalanine--D-glutamate ligase, gene murD (BPEN_144), UniProt Q493Q3, EC 6.3.2.9
  UDP-N-acetyl-alpha-D-muramoyl-L-alanine + D-glutamate + ATP = UDP-N-acetyl-alpha-D-muramoyl-L-alanyl-D-glutamate + ADP + phosphate + H(+) [RHEA:16429]
  Location: Cytoplasm
  Evidence for the pathway: by sequence model
Member: UDP-N-acetylglucosamine--N-acetylmuramyl-(pentapeptide) pyrophosphoryl-undecaprenol N-acetylglucosamine transferase, gene murG (BPEN_146), UniProt Q493Q1, EC 2.4.1.227
  di-trans,octa-cis-undecaprenyl diphospho-N-acetyl-alpha-D-muramoyl-L-alanyl-D-glutamyl-meso-2,6-diaminopimeloyl-D-alanyl-D-alanine + UDP-N-acetyl-alpha-D-glucosamine = di-trans,octa-cis-undecaprenyl diphospho-[N-acetyl-alpha-D-glucosaminyl-(1->4)]-N-acetyl-alpha-D-muramoyl-L-alanyl-D-glutamyl-meso-2,6-diaminopimeloyl-D-alanyl-D-alanine + UDP + H(+) [RHEA:31227]
  Location: Cell inner membrane; Peripheral membrane protein; Cytoplasmic side
  Function: Cell wall formation. Catalyzes the transfer of a GlcNAc subunit on undecaprenyl-pyrophosphoryl-MurNAc-pentapeptide (lipid intermediate I) to form undecaprenyl-pyrophosphoryl-MurNAc-(pentapeptide)GlcNAc (lipid intermediate II).
  Evidence for the pathway: by sequence model
